Text mining of the figure suggests these Homo sapiens genes: APC, CD4, RICTOR, MTOR, CD28, MIR15B, MIR29A, FOXP3, MIR17, SATB1, EOS, IRF4, RELB, TGFBR1, GSK3B, MIR148A, DNMT3B, DNMT1, VIT, BIK
Text mining of the figure suggests these Mus musculus genes: Apc, Cd4, Rictor, Mtor, Cd28, Mir15b, Mir29a, Foxp3, Mir17, Satb1, Ezh2, Irf4, Relb, 107080640, Tgfbr1, Gsk3b, Mir148a, Dnmt3b, Dnmt1, Vit, Bik, oh

Caption: The essential role of epigenetic changes in regulatory T cell (Treg) development and function on the example of forkhead box P3 (Foxp3) - the master regulatory protein involved in Treg-mediated immune system responses. Noticeable that IL-2 action does not involve TCR signaling pathway. See the main text (Chapter 2.2.1. Epigenetic mechanisms influencing TCR signaling and autoimmunity) for details. AML1/Runx1 – Acute myeloid leukemia 1 protein or Runt-related transcription factor 1; AP-1 – activator protein 1; CD – cluster of differentiation (cell surface marker); CNS1-3 – conserved non-coding sequences; APC – antigen-presenting cells; DNMT – DNA methyl-transferase; Eos – transcription factor, member of the Ikaros Zinc Finger (IkZF) family of transcription factors; EZH2 – Enhancer of Zeste Homolog 2; Foxp3 – forkhead box P3 protein; GSK3β – glycogen synthase kinase-3 beta; H3K27Ac – acetylation of the lysine residue at N-terminal position 27 of the histone H3; H3K27Me3 – tri-methylation of lysine residue at N-terminal position 27 on the histone H3; IL-2 – interleukin 2; IL-2R – interleukin 2 receptor; Irf4 – Interferon regulatory factor 4; miRNA/miRNAs –microRNA/microRNAs; mTOR – mammalian target of rapamycin kinase; mTORC2 – mTOR Complex 2; NF-κB – nuclear factor kappa-light-chain-enhancer of activated B cells; NFAT – nuclear factor of activated T cells; p38MAP – p38 mitogen-activated protein kinase; PRC2 – polycomb repressive complex 2; Rictor – Rapamycin-insensitive companion of mammalian target of rapamycin; RelB – NF-κB subunit proto-oncogene RelB; RORγt – Retinoic acid-related orphan receptor gamma t; Satb1 – Special AT-rich sequence-binding protein 1; STAT – signal transducer and activator of transcription; TCR – T-cell receptor; TGFβR1 – transforming growth factor beta-receptor 1; Th17 – T helper 17 cells.
Paper: Epigenetic regulation and T-cell responses in endometriosis – something other than autoimmunity. Dariusz Szukiewicz. Front Immunol. 2022;13:943839. PMC9355085, F3
Pathway figure: Epigenetic regulation and T-cell responses in endometriosis – something other than autoimmunity
